catecholamine biosynthesis

Organisms with evidence: Homo sapiens, Papaver somniferum, Enterococcus faecalis EnGen0310 = MMH594
Source: MetaCyc

Reactions in order:
1. L-tyrosine + a 5,6,7,8-tetrahydropteridine + oxygen => L-dopa + a 4a-hydroxytetrahydropteridine (EC 1.14.16.2; TYROSINE-3-MONOOXYGENASE-RXN)
   enzyme: tyrosine 3-monooxygenase, gene not recorded (protein tyrosine hydroxylase subunit); cofactors: Fe2+; activated by Fe2+, a tetrahydrobiopterin (allosteric); inhibited by Co2+ (competitive), α-methyl-tyrosine (competitive), a catecholamine (competitive), Ni2+ (competitive), Zn2+ (competitive)
   enzyme: tyrosine 3-monooxygenase, gene not recorded; activated by Fe2+, Mn2+; inhibited by tropolone, Cu2+, Zn2+
   enzyme: tyrosine 3-monooxygenase [Homo sapiens], encoded by TH
2. H+ + L-dopa => dopamine + CO2 (EC 4.1.1.28; RXN66-221)
   enzyme: dopa decarboxylase, gene not recorded; cofactors: pyridoxal 5'-phosphate
   enzyme: dopa decarboxylase, gene not recorded
   enzyme: dopa decarboxylase [Homo sapiens], encoded by DDC (P20711); cofactors: pyridoxal 5'-phosphate
   enzyme: dopa decarboxylase [Papaver somniferum], encoded by TYDC1, TYDC2
   enzyme: dopa decarboxylase [Enterococcus faecalis EnGen0310 = MMH594], encoded by tyrDC (EFMMH594_12992)
3. dopamine + oxygen + 2 L-ascorbate + 2 H+ => (R)-noradrenaline + 2 monodehydroascorbate radical + H2O (EC 1.14.17.1; DOPAMINE-BETA-MONOOXYGENASE-RXN)
   enzyme: dopamine β-monooxygenase [Homo sapiens], encoded by DBH (P09172); cofactors: Cu2+, pyrroloquinoline quinone, fumarate; inhibited by glutathione (competitive), L-cysteine (competitive)
4. S-adenosyl-L-methionine + (R)-noradrenaline => H+ + S-adenosyl-L-homocysteine + (R)-adrenaline (EC 2.1.1.28; RXN66-241)
   enzyme: noradrenaline N-methyltransferase [Homo sapiens], encoded by PNMT (P11086); inhibited by Cu2+, Mg2+, Fe2+

Genes (7): TH, DDC, TYDC1, TYDC2, tyrDC, DBH, PNMT

Identifier: PWY66-301
Synonyms: dopamine biosynthesis; noradrenaline biosynthesis; adrenaline biosynthesis
Pathway class: Hormone, Neurotransmitter, and Signaling Molecule Biosynthesis
Expected taxonomic range: Metazoa
